beta-lapachone (part 2 of 2)
Homo sapiens, Comparative Toxicogenomics Database, MeSH C014638

- COLGALT2, COMT, COPB2, COPG1, COQ2, COQ6, COQ9, CORO1A, CORT, COX20, COX4I1, CPOX, CPT1A, CPT1B, CRELD1, CRELD2, CRYBB2P1, CRYZL2P, CSKMT, CSRP2, CTBP2, CTDNEP1, CTDSPL, CTDSPL2, CTIF, CTNNAL1, CTNNB1, CTSA, CTSB, CTXN1, CUEDC1, CUL2, CUL9, CXCL6, CXCR3, CYB5B, CYB5R5, CYFIP1, CYFIP2, CYP2W1, CYP3A5, D2HGDH, DACT2, DAZAP1, DBH, DBH-AS1, DBNL, DCAF11, DCAKD, DCBLD1, DCPH1, DCST1-AS1, DCTN5, DCUN1D4, DDB1, DDB2, DDHD1, DDHD2, DDX11, DDX17, DDX18, DDX19A, DDX39B, DDX3X, DENND5A, DEPDC4, DGAT2, DGKZ, DGLUCY, DHCR24, DHCR7, DHRS1, DHRS11, DHX9, DICER1, DIO3, DIO3OS, DISP2, DIXDC1, DLEU1, DLEU2, DLGAP1-AS1, DLL3, DLL4, DMKN, DMWD, DMXL1, DNAAF19, DNAH1, DNAH12, DNAH14, DNAJB4, DNAJB6, DNAJC7, DNHD1, DNMT3A, DOCK1, DOCK7, DOCK9, DOK1, DOK7, DPAGT1, DPF1, DPY19L2P2, DRG2, DROSHA, DST, DUBR, DUS1L, DUT, DYNC1H1, DYNC1LI1, DYRK1A, DYRK1B, DZIP3, E2F3, E2F8, ECI1, ECT2, EDN1, EFCAB10, EFHC1, EFL1, EFTUD2, EHF, EHHADH, EHMT2, EIF1, EIF2AK1, EIF2B1, EIF4E2, EIF4G3, ELP5, ELP6, EMC7, EMC9, EML4, ENGASE, ENO3, ENOSF1, ENTPD8, ENY2, EPB41L1, EPHA1, EPHB2, EPHB3, EPHX2, EPN1, EPN2, EPS8L2 (PMID 38218311)
- EPS8L3, ERCC2, ERCC3, ERFE, ERI2, ERV3-1, ERVK3-1, ESPN, ESRP1, ESRP2, ETV4, EXO1, EXOC3, EXOSC5, EXTL2, F10, F5, FABP1, FABP6, FADS1, FADS2, FAIM, FAIM2, VCF2, FAM156A, FAM168A, FAM169A, ANTKMT, FAM174B, FAM186B, ENTREP3, PSME3IP1, ZBED11, ZBED8, MIMS1, MIMS2, FAM222A, FAM225A, FAM227B, FAM229B, FAM32A, FAM3B, FAM43A, TENT5A, FAM81A, FANCA, FANCD2, FANCL, FAT1, FBF1, FBXL17, FBXL6, FBXO17, FBXO3, FBXO44, FCGRT, FDFT1, FDPS, FDXR, FER, FGA, FGD5-AS1, FGFR3, FGFR4, FH, FHL3, FHOD3, FIGNL1, FILIP1L, FKBP11, FKBP1A, FKBP7, FKBP8, FKTN, FLAD1, FLOT2, FMO3, FN1, FOXL2NB, FOXM1, FOXN3, FOXO3, FOXO6, FRAS1, FRMD8, FSBP, FSD1L, FTLP12, FTSJ3, FUBP1, FUOM, FXN, FXYD6, FZD2, FZD3, FZD6, G3BP1, GABPB1, GART, GAS2, GAS6, GASAL1, GBA1, GBP2, GCA, GCC2, GDPD5, GEMIN2, GEMIN4, GEN1, GET4, GFRA3, GGCT, GGT1, GGT7, GINM1, GIPC1, GJB1, GJC1, GLB1L, GLIDR, GLUL, GLYCTK, GLYR1, GMFG, GNAS, GNG2, GOLGA2P5, GOLGB1, GOLT1B, GORASP2, GOSR2, GPATCH8, GPBP1L1, GPD2, GPI, GPR107, GPR119, GPR155, GPR161, GPS1, GPSM1, TAMALIN, GRB14, GRK2, GRK6, GRN, GSS, GSTK1, GSTZ1 (PMID 38218311)
- GTF2F2, GTF2IP4, GTF3C2, GTSE1, GUCD1, GXYLT2, H6PD, HARS1, HARS2, HAUS5, HCFC1R1, HCN3, HDAC10, HDAC8, HDLBP, HECTD1, HELB, HELZ, HERC3, HES6, HEXA, HEXIM2, HEY1, HFE, HGS, HIBCH, H1-9P, HINFP, HIPK2, H2AC12, HIVEP1, HLA-C, HMCES, HMG20B, HMGA2, HMGB1, HMGB1P5, HMGN2, HMGN3, HMGN5, HMMR, HNF4A, HNRNPA2B1, HNRNPD, HNRNPH1, HNRNPK, HNRNPL, HNRNPLL, HNRNPM, HNRNPU, HOMER3, HOOK3, HOXA2, HOXA4, HOXB6, HOXB8, HOXC4, HP1BP3, HPS1, HPS4, HPS5, HR, HSD17B4, HSPA8, HSPB1, HSPBP1, HTATIP2, HTRA2, HUWE1, HYAL1, ID2, IDH3G, IER2, IFIT1, IFRD1, IFT122, IFT172, IFT22, IGDCC3, IGFL4, IKZF5, IL10RB, IL11RA, IL17RB, IL4R, ILF3, IMPA2, IMPDH1, IMPDH2, INF2, ING3, INHBB, INPP5A, INPP5J, INPPL1, INSIG1, IPO4, IQCH-AS1, IQCJ-SCHIP1, IQCK, IRAK1, IRF3, ISL1, ISX, ITCH, ITGA1, ITGA7, ITGA9-AS1, ITGB1BP1, ITM2C, ITPK1, ITPR2, IVNS1ABP, JAKMIP2-AS1, JMJD7-PLA2G4B, JMJD8, JRK, KAT14, KAT2A, KATNIP, KCNE3, KCNK10, KCNMB2-AS1, KCTD17, POGLUT2, KDELR3, KHDRBS1, MATCAP2, NHSL3, KIF11, KIF12, KIF13A, KIF19, KIF1A, KIF20A, KIF23, KIF5A, KIFC1, KIFC2, KIRREL1, KITLG, KLC4, KLHDC9, KLHL7, KLLN, KMT2E, KMT5B, KNSTRN, KNTC1, KREMEN1 (PMID 38218311)
- KRIT1, KRT39, KRT40, KRT5, KRT7, KRTAP1-1, KRTAP3-2, KRTAP3-3, KSR2, KXD1, KYAT1, L3MBTL1, LANCL1, LAPTM5, LARGE1, LARP4, LARP4B, LASP1, LENG8-AS1, LEPROTL1, LETMD1, LFNG, LGALS9, LGR5, LILRA6, LIMA1, LINC00342, LINC00460, LINC00491, LINC00511, LINC00524, LINC00667, LINC00705, LINC00844, LINC01089, LINC01124, LINC01134, LINC01226, LINC01238, LINC01315, LINC01345, LINC01431, LINC01484, LINC01485, LINC01503, LINC01560, LINC01836, LINC01854, LINC01942, LINC01948, LINC01963, LINC01978, LINC02413, LINC02542, LIPC, LIPE, LLGL2, LMBR1, LMO7, LOXL1-AS1, LPP-AS2, LRIG2, LRP5L, LRRC14, LRRK1, LRTOMT, LSM6, LSS, LUC7L, LUC7L2, LZTR1, MAGED2, MAGI1, MAML2, MAN2C1, MANSC1, MAP4K2, MAPK3, MAPK9, MARK3, MARVELD2, MAST4, MAX, MBLAC2, MBNL1, MCCC2, MCEE, MCF2L, MCM2, MCM4, MCM7, MCM8, MCM9, MCTP1, MDM4, ME2, MED16, MED24, MED25, MED28, MED31, MED8, MEIS2, MEN1, MEOX2, MEST, METAP1D, METTL14, METTL15, METTL21A, METTL3, METTL6, TMT1A, MFAP2, MFF, MGA, MGAT4B, MGAT5, MGAT5B, OGA, MIA2, MICAL1, MICU2, MIEN1, MIGA1, MILR1, MINCR, MINK1, MISP3, MKLN1, MKNK1, MKS1, MLH1, MLXIPL, MME, MMS19, MOSPD3, MPI, MPND, MPRIP, MRM2, MROH6, MRPL18, MRPL38, MRPL43, MRPL51, MRPL53, MRPS28, MRPS33, MSH5 (PMID 38218311)
- MSH6, MSL3, MSRB1, MST1R, MSX2, MTA1, MTATP8P1, MTFR1, MTHFD1, MTHFR, MTIF2, MTMR2, MTO1, MUC1, MVB12A, MVK, MX2, MXD3, MXRA7, MYB, MYBBP1A, MYEF2, MYH7B, MYL6B, MYL9, MYO10, MYO15B, MYO1B, MYOF, MZF1, N4BP2L1, NAA20, NAA38, NAA40, NAA60, NAA80, NADK, NADSYN1, NAGPA, NAP1L1, NAPEPLD, NAPRT, NASP, NAT1, NAV1, NAV2, NBEAL2, NCAPH, NCAPH2, NCEH1, NCF2, NCKIPSD, NUCLEOLIN, NCLN, NCOA1, NCOA2, NDRG3, NDST2, NDUFA11, NDUFA7, NDUFA9, NDUFAF7, NDUFB10, NDUFB2, NDUFB6, NDUFB8P2, NDUFV1, NDUFV3, NECAP2, NECTIN2, NEDD1, NEDD4L, NEDD9, NELFA, NFATC3, NFE2, NFIX, NFKBIA, NFKBIB, NFU1, NFYC, NHEJ1, NIFK-AS1, NINL, NIPA2, NKD1, NKD2, NKTR, NME3, NME4, NME7, NOL8, NOMO2, NOMO3, NOTUM, NPC1L1, NPEPPS, NPRL3, NR0B2, NR2F1, NRDC, NRGN, NRM, NSDHL, NSF, NSFL1C, NT5C3A, NT5C3B, NUBP2, NUCB2, NUDT4, NUDT4P2, NUF2, NUMA1, NUP155, NUP50, NUP54, NXPH3, NXPH4, NXT2, OAT, OCIAD1, OCIAD2, ODF2, OIP5-AS1, OLMALINC, OPA1, OPN3, OPRL1, OR2A1-AS1, OR2A9P, ORC3, ORC4, OS9, OSBPL10, OSBPL2, OSBPL9, OSR2, OTUB1, OTUD6B, P2RX6, P4HB, PABPC1L, PAM, PAN2, PAN3-AS1, TENT2, TENT4A, PAPOLG, PAQR8 (PMID 38218311)
- PARD6A, PARK7, PARP10, PAX8, PAX8-AS1, PBRM1, PCBP1-AS1, PCBP2, PCDH19, PCDH20, PCDHB14, PCDHGB2, PCED1A, PCF11, PCGF5, PCMTD1, PCMTD2, PCNX4, PCP4, PCSK5, PCSK9, PCTP, PCYT2, PDCD2, PDCD6, PDE4DIP, PDE7A, PDE8A, PDHX, PDK2, PDZD7, PDZK1, PEG10, PES1, PEX1, PFKFB3, PGAP2, PHB1, PHB2, PHF19, PHF23, PHKG2, PHPT1, PICK1, PIF1, PIGA, PIGG, PIGQ, PIGT, PIH1D2, PIK3CB, PIMREG, PITPNB, PITPNM2, PLA2G6, PLCB1, PLCB3, PLD3, PLEC, PLEKHA7, PLEKHA8, PLEKHB1, PLEKHG5, PLK1, PLOD1, PLOD2, PLPP3, PLS1, PLSCR3, PLXNB1, PLXNB2, PMF1, PMPCA, PMS1, PNISR, PNKD, PNKP, PNPLA6, PNPLA7, POGZ, POLE, POLE3, POLR1D, POLR3A, POMK, POMT2, POR, POT1, PPARGC1B, PPFIA3, PPFIBP1, PPID, PPIP5K1, PPM1B, PPP1R13B, PPP1R26, PPP1R7, PPP1R9A, PPP2R5C, PPP4C, PPP4R2, PPP6R1, PPP6R3, PPT2-EGFL8, PRC1, PRDM16, PRDX4, PRELID2, PRKCA, PRKCSH, PRKDC, PRKRA, PROC, PRODH2, PROM1, PROX1, PRP4K, PRPSAP1, PRR14, PRR14L, PRR15, PRR15L, PRR22, PRRC2A, PRRC2C, PRRT1, PSMA3-AS1, PSMB5, PSMC3IP, PSMD1, PSMD4, PSME1, PSMF1, PSPC1, PSRC1, PTGES3L, PTGES3L-AARSD1, PTGR2, PTMA, PTMS, PTOV1, PTPMT1, PTPN14, PTTG1, PUS10, PXDN, PXMP2, QARS, QTMAN, QTRT1 (PMID 38218311)
- R3HDM2, RAB11FIP1P1, RAB15, RAB17, RAB29, RAB3IP, RAB5B, RABAC1, RABEP1, RABGAP1L, RABL2B, RAD21, RAD51, RAD51AP1, RAD51C, RAD52, RAD9A, RALGPS1, RANBP1, RANBP10, RANBP3, RAP1GAP, RARG, RARRES2, RASSF1-AS1, RASSF6, RASSF8, RAVER1, RBBP8NL, RBM14, RBM39, RBM6, RCAN3, RCC1L, RCCD1, RCSD1, RDH10, RECQL, RELL2, REPIN1, RFC2, RFXANK, RGS3, RHBDD3, RHBDL1, RHOBTB3, RHOC, RHOT1, RICTOR, RIF1, RIMBP2, RMDN3, RN7SKP106, RNASEH2B, RNASEH2C, RNF10, RNF111, RNF146, RNF207, RNF213, RNF34, RNF38, RNF40, RNF43, RNPS1, ROCK2, ROGDI, RPAIN, RPAP2, RPF2, RPL13A, RPL13P5, RPL18AP7, RPL34P22, RPL37, RPS15, RPS19BP1, RPS2, RPS2P32, RPS3, RPS3AP46, RPS7, RPSAP52, RRBP1, RRM2, RSPRY1, RSU1, RTF2, RTKN2, RUBCN, RUSC1, SAC3D1, SAP30BP, SARDH, SARS2, SBF2, SBSPON, SCAMP1, SCAMP4, SCARB2, SCD, SCFD1, SCNN1A, SCP2, SCRN2, SCRN3, SDCBP, SDR39U1, SEC11A, SEC31B, SECISBP2, SECISBP2L, SELENOH, SELENOO, SELENOP, SEMA4C, SENP2, SEPSECS, SEPTIN7, SEPTIN8, SEPTIN1, SEPTIN9, SERF2, SERHL2, SESN3, SETD9, SF1, SF3B3, SFRP5, SFTPA2, SGO2, SH3GL1, SHMT1, SIT1, SIX5, SKA1, SKIC2, SLAIN1, SLC10A5, SLC12A2, SLC12A7, SLC16A10, SLC16A3, SLC22A20P, SLC22A23, SLC25A10, SLC25A27, SLC25A29, SLC25A32, SLC25A35 (PMID 38218311)
- SLC25A46, SLC25A53, SLC27A5, SLC2A13, SLC2A4RG, SLC2A6, SLC30A6, SLC35A3, SLC35B1, SLC35F6, SLC38A10, SLC38A4, SLC38A7, SLC39A5, SLC39A9, SLC44A3, SLC44A4, SLC4A1AP, SLC4A8, SLC6A6, SLC6A9, SLC75A1, NHERF1, SLCO3A1, SLF2, SLIRP, SLX1A, SMAD5, SMAD6, SMAD7, SMARCA2, SMARCA4, SMARCB1, SMARCC2, SMARCD1, SMARCD2, SMARCE1, SMC1A, SMC5, SMIM5, SMN2, SMOC2, SMPD4, SNF8, SNHG10, SNORA50C, SNRPA1, SNX21, SNX27, SOAT2, SORCS2, SORL1, SOWAHA, SOX15, SOX2, SOX5, SP5, SPAG5, SPAST, SPATA1, SPATA13, SPATA33, SPC24, SPDL1, SPG7, SPIN3, SPINT2, SPN, SPPL2B, SPRY1, SRD5A1, SREBF1, SRGAP2, SRP72, SRP9, SRRT, SRSF10, SRSF11, SRSF5, SRSF9, SS18, SSH3, SSR4, SSTR5, ST18, ST7, STARD10, STARD4, STAT2, STAT6, STAU1, STAU2, STEAP3, STIL, STIM2, STIP1, STK25, STK32C, STK38, STK38L, STK40, STPG4, STRA6, STRN3, STXBP2, STXBP4, STYXL1, SUCLG2, SUGP2, SUOX, SUPT20H, SYF2, SYK, SYNE2, SYNRG, SYTL4, TAB1, TACC3, TAF6, TAF8, TAGLN, TAP2, TAPBPL, TARDBP, TASP1, TBC1D10B, TBC1D16, TBC1D19, TBC1D8B, TBL3, TBX2, TBX2-AS1, TBXAS1, TBXT, TCEA1, TCEA2, TCEAL8, TCERG1, TCF12, TCF20, TCF7, TCIRG1, TCTN3, TDG, TDP1, TEAD1, TECPR1, TECR, TEDC2, TEN1 (PMID 38218311)
- TEP1, TERF1, TESC, TESMIN, TEX9, TFCP2, TFDP1, TGFBR2, TGFBR3, TGIF2, THAP6, THAP7-AS1, THBS1, THBS3, THOC1, THOC2, THOC7, TIA1, TIAM2, TICRR, TIGD3, TINAGL1, TJAP1, TK1, TLR4, TLX2, TM7SF2, TMCO1, TMCO4, TMEM107, TMEM120A, TMEM131L, TMEM132A, TMEM135, TMEM139, TMEM147, TMEM150A, TMEM169, TMEM175, TMEM176A, TMEM185A, FAABTP, TMEM218, TMEM25, TMEM259, TMEM260, TMEM263, TMEM278, TMEM39B, TMEM44, TMEM62, TMPO, TMPO-AS1, TMPOP2, TMSB10, TMSB15A, TMSB15B, TMUB1, TMX1, TNC, TIPE1, TNFRSF18, TNFRSF19, TNFRSF1B, TNFSF10, TNRC6B, TNS2, TOB1, TONSL-AS1, TOP2A, TOP3B, TOPORS, TP53, TPD52L1, TPGS2, TPM2, TPRA1, TRA2B, TRABD, TRAC, TRAF3, TRAF5, TRAPPC12, TRAPPC4, TRAPPC6A, TRAPPC9, TREX2, TRIM2, TRIM5, TRIM52, TRIOBP, TRIP12, TRMO, TRMT10A, TRMT2A, TROAP, TRPT1, TRPV6, TSHZ1, TSPAN17, TSPAN32, TSPAN8, TSPOAP1, TSPOAP1-AS1, TSSC4, TTC14, TTC23, IFT56, TTC3, TTK, TTLL7, TUBA4A, TUBB3, TUBBP6, TXNDC16, TXNL4A, TXNL4B, TYK2, TYMSOS, U2SURP, UBA3, UBA52, UBALD1, UBAP1, UBAP2, UBAP2L, UBE2C, UBE2D4, UBE2E3, UBE2G2, UBE3D, UBIAD1, UBR5, UBTF, UBXN11, UCKL1, UHRF1, UNC119, UNG, UNKL, UPF2, UPF3A, UPK3B, UQCC1, UQCC5, URGCP, UROD, UROS, USP16, USP32P3 (PMID 38218311)
- USP39, USP43, USP45, USP49, VAC14-AS1, VEPH1, VEZF1, VEZT, VHL, VIL1, VN1R83P, VPS13A, VPS13B, VPS13C, VPS16, VPS29, VPS36, VPS39, VPS4A, VPS51, VPS53, VSIG10L, VWA1, VWA2, VWA5B2, WASF1, WASHC2A, WASHC3, WBP1, WDHD1, WDR11, DYNC2I2, WDR41, WDR54, WDR59, DYNC2I1, WDR7, WDR76, DNAI4, WDR83, WDR90, WHR1, WNK2, WNT6, WWOX, WWP2, XPNPEP1, XRCC3, YBEY, YBX2, YKT6, YWHAB, YWHAZ, YY1AP1, ZBED5-AS1, ZBTB12, ZBTB18, ZBTB38, ZBTB45P1, ZBTB45P2, ZBTB7C, ZC3H18, ZC3H7A, ZCCHC12, ZDHHC1, ZDHHC11, ZFAND2B, ZFAND5, ZFC3H1, ZFP37, ZFP64, ZFX, ZFYVE16, ZFYVE28, ZFYVE9, ZGLP1, ZGRF1, ZHX1, ZMIZ2, ZMYM2, ZMYM3, ZMYND11, ZNF107, ZNF174, ZNF195, ZNF219, ZNF236, ZNF251, ZNF276, ZNF30, ZNF329, ZNF33A, ZNF341, ZNF343, ZNF385A, ZNF428, ZNF487, ZNF488, ZNF493, ZNF512, ZNF514, ZNF519, ZNF580, ZNF587, ZNF608, ZNF618, ZNF644, ZNF668, ZNF687, ZNF707, ZNF713, ZNF775, ZNF780A, ZNF781, ZNF783, ZNF789, ZNF790, ZNF81, ZNF815P, ZNF837, ZSCAN16-AS1, ZSCAN5A, ZSWIM7, ZSWIM8 (PMID 38218311)

Beta-lapachone results in decreased expression of protein:
- FTH1, GPX4, SLC3A2, SLC7A11, SQSTM1 (PMID 38218311)

Beta-lapachone results in increased expression of protein:
- ATG7, MAP1LC3B, NCOA4, TFRC (PMID 38218311)

Beta-lapachone affects the expression of mRNA:
- NCOA4, SLC3A2 (PMID 38218311)

Beta-lapachone results in increased phosphorylation of protein:
- JUN (PMID 38218311)

Interactions in context:
- 3-methyladenine inhibits the reaction [beta-lapachone results in increased expression of ATG7 protein] (PMID 38218311)
- ATG7 protein affects the susceptibility to beta-lapachone (PMID 21035436)
- BECN1 protein affects the susceptibility to beta-lapachone (PMID 21035436)
- Deferoxamine inhibits the reaction [beta-lapachone results in decreased expression of FTH1 protein] (PMID 38218311)
- ferrostatin-1 inhibits the reaction [beta-lapachone results in decreased expression of GPX4 protein] (PMID 38218311)
- beta-lapachone inhibits the reaction [Tetradecanoylphorbol Acetate results in increased expression of GSTP1 mRNA] (PMID 15313406)
- beta-lapachone inhibits the reaction [TNF protein results in increased expression of GSTP1 mRNA] (PMID 15313406)
- beta-lapachone affects the localization of and results in increased metabolism of MAP1LC3B protein (PMID 21035436)
- NQO1 protein results in increased reduction of beta-lapachone (PMID 24552538)
- ferrostatin-1 inhibits the reaction [beta-lapachone results in decreased expression of SLC7A11 protein] (PMID 38218311)

Effects on cell and tissue processes:
- 3-methyladenine inhibits the reaction [beta-lapachone results in increased autophagy], in Colon, Cell Line, Tumor (PMID 38218311)
- beta-lapachone results in increased autophagy, in Colon, Cell Line, Tumor (PMID 38218311)
- beta-lapachone analog results in increased cell death, in MCF-7 Cells (PMID 22560901)
- beta-lapachone promotes the reaction [[TVB-3664 co-treated with trametinib] results in decreased cell population proliferation], in Melanocytes, Cell Line, Tumor (PMID 37072838)
- beta-lapachone results in decreased cell population proliferation, in MCF-7 Cells (PMID 22560901)
- 3-methyladenine inhibits the reaction [[beta-lapachone affects cellular iron ion homeostasis] which results in increased abundance of Iron], in Colon, Cell Line, Tumor (PMID 38218311)
- [beta-lapachone affects cellular iron ion homeostasis] which results in increased abundance of Iron, in Colon, Cell Line, Tumor (PMID 38218311)
- Deferoxamine inhibits the reaction [[beta-lapachone affects cellular iron ion homeostasis] which results in increased abundance of Iron], in Colon, Cell Line, Tumor (PMID 38218311)
- pyrazolanthrone inhibits the reaction [[beta-lapachone affects cellular iron ion homeostasis] which results in increased abundance of Iron], in Colon, Cell Line, Tumor (PMID 38218311)
- 3-methyladenine inhibits the reaction [beta-lapachone results in increased membrane lipid catabolic process], in Colon, Cell Line, Tumor (PMID 38218311)
- Acetylcysteine inhibits the reaction [beta-lapachone results in increased membrane lipid catabolic process], in Colon, Cell Line, Tumor (PMID 38218311)
- beta-lapachone results in increased membrane lipid catabolic process, in Colon, Cell Line, Tumor (PMID 38218311)
- Deferoxamine inhibits the reaction [beta-lapachone results in increased membrane lipid catabolic process], in Colon, Cell Line, Tumor (PMID 38218311)
- ferrostatin-1 inhibits the reaction [beta-lapachone results in increased membrane lipid catabolic process], in Colon, Cell Line, Tumor (PMID 38218311)
- pyrazolanthrone inhibits the reaction [beta-lapachone results in increased membrane lipid catabolic process], in Colon, Cell Line, Tumor (PMID 38218311)
- beta-lapachone results in increased negative regulation of cell population proliferation, in Colon, Cell Line, Tumor (PMID 38218311)
- beta-lapachone results in increased positive regulation of apoptotic process, in Colon, Cell Line, Tumor (PMID 38218311)
- beta-lapachone results in increased positive regulation of ferroptosis, in Colon, Cell Line, Tumor (PMID 38218311)
- [beta-lapachone affects reactive oxygen species metabolic process] which results in increased abundance of Reactive Oxygen Species, in Colon, Cell Line, Tumor (PMID 38218311)
- 5-methoxy-1,2-dimethyl-3-((4-nitrophenoxy)methyl)indole-4,7-dione inhibits the reaction [beta-lapachone results in increased superoxide metabolic process], in Hep G2 Cells (PMID 25448047)
- beta-lapachone results in increased superoxide metabolic process, in Hep G2 Cells (PMID 25448047)
